EC 4.2.1.24: porphobilinogen synthase (BRENDA) (part 4 of 4)
Reaction: 2 5-aminolevulinate = porphobilinogen + 2 H2O

Sarangthem, J.; Jain, M.; Gadre, R. Inhibition of delta-aminolevulinic acid dehydratase activity by cadmium in excised etiolated maize leaf segments during greening (2011), Plant Soil Environ., 57, 332-337.
Organisms: Zea mays
Protein: cv. Ganga
Natural substrates and products: 2 5-aminolevulinate -> porphobilinogen + 2 H2O
Metals and ions: Mg2+ (activates); Mn2+ (activates); Zn2+ (activates)
Inhibitors (-): Cd2+ (enzyme inhibition in excised etiolated leaf segments during greening. Cd2+ inhibits ALAD activity by affecting the ALA binding to the enzyme and/or disrupting thiol interaction. Inhibition of ALAD activity by Cd2+ is decreased in the presence of nitrogenous compounds, glutamine and NH4NO3, overview. Supply of some essential metal ions, such as Mg2+, Zn2+, and Mn2+, also reduces the inhibition of enzyme activity by Cd2+); GSH (a weak inhibitor); levulinic acid (a weak competitive inhibitor)
Source tissue: leaf (etiolated)
Names used: ALAD; delta-aminolevulinic acid dehydratase

Korcan, S.E.; Mutlu, M.B.; Cigerci, I.H.; Güven, K.; Konuk, M.; Kutlu, H.M. delta-Aminolevulinic acid dehydratase of Haloarcula argentinensis isolated from Tuz Lake in Turkey (2010), Environ. Monit. Assess., 169, 229-236.
Organisms: Haloarcula argentinensis
Substrates and products: 2 5-aminolevulinate -> porphobilinogen + 2 H2O
Metals and ions: Zn2+ (0.5 mM, 10% increase in activity)
Inhibitors (-): Cd2+ (0.5 mM, 9% inhibition); Co2+ (0.5 mM, 15% inhibition); Mg2+ (0.5 mM, 7% inhibition); Mn2+ (0.5 mM, 21% inhibition); Ni2+ (0.5 mM, 8% inhibition); Pb2+ (0.5 mM, 44% inhibition)
pH optimum: 7
Temperature optimum: 30 °C
Temperature range: 25-45 °C (25°C: about 75% of maximal activity, 45°C: about 85% of maximal activity)
Application: analysis (the enzyme can be used as a biomarker for Pb2+ contamination); environmental protection (the enzyme can be used as a biomarker for Pb2+ contamination)
Names used: ALAD; delta-aminolevulinic acid dehydratase

Brito, V.B.; Folmer, V.; Guerra, I.I.; Rocha, J.B. Kinetics of alloxan-induced inhibition on delta-aminolevulinate dehydratase activity in mouse liver homogenates (2012), Appl. Biochem. Biotechnol., 166, 1047-1056.
Organisms: Mus musculus
Natural substrates and products: 5-aminolevulinate -> porphobilinogen + H2O
Inhibitors (-): alloxan (i.e. 2,4,5,6-tetraoxypyrimidine 5,6-dioxyuracil , 0.00125-0.02 mM alloxan causes a concentration-dependent uncompetitive inhibition. Dithiothreitol (0.7and 1 mM) completely prevents the inhibition induced by 0.01 and 0.02 mM alloxan. Similar protection is obtained in the presence of 2 mMglutathione)
Ki: 0.00364 mM for alloxan (pH 6.4 and 37°C)
IC50: 0.004 mM for alloxan (pH 6.4 and 37°C)
Function: metabolism (the enzyme catalyses the second step in heme biosynthesis)
Source tissue: liver
Names used: delta-ALA-D; delta-aminolevulinate dehydrataseALAD

Schmatz, R.; Perreira, L.B.; Stefanello, N.; Mazzanti, C.; Spanevello, R.; Gutierres, J.; Bagatini, M.; Martins, C.C.; Abdalla, F.H.; Daci da Silva Serres, J.; Zanini, D.; Vieira, J.M.; Cardoso, A.M.; Schetinger, M.R.; Morsch, V.M. Effects of resveratrol on biomarkers of oxidative stress and on the activity of delta aminolevulinic acid dehydratase in liver and kidney of streptozotocin-induced diabetic rats (2012), Biochimie, 94, 374-383.
Organisms: Rattus norvegicus
Natural substrates and products: 5-aminolevulinate -> porphobilinogen + H2O
Expression: down-regulated (liver and kidney enzyme activity presents a significant decrease in the diabetic/saline group when compared to the control/saline group)
Source tissue: kidney; liver
Names used: delta aminolevulinic acid dehydratase; delta-ALA-D

Vargas, L.M.; Soares, M.B.; Izaguirry, A.P.; Luedtke, D.S.; Braga, H.C.; Savegnago, L.; Wollenhaupt, S.; Brum, D.d.o.s..S.; Leivas, F.G.; Santos, F.W. Cadmium inhibits the ovary delta-aminolevulinate dehydratase activity in vitro and ex vivo: protective role of seleno-furanoside (2013), J. Appl. Toxicol., 33, 679-684.
Organisms: Mus musculus
Natural substrates and products: 5-aminolevulinate -> porphobilinogen + H2O
Metals and ions: Zn2+ (required for activity)
Inhibitors (-): Cd2+ (0.1 mM Cd2+ totally inhibits enzyme activity. Dithiothreitol (0.003 mM) is able to restore the inhibition of enzyme activity caused by Cd2+ (0.02 mM)); not inhibited by Seleno-furanoside
IC50: 0.01917 mM for Cd2+ (at pH 6.8 and 37°C)
Source tissue: ovary
Names used: delta-ALA-D; delta-aminolevulinate dehydratase

Saraiva, R.A.; Bueno, D.C.; Nogara, P.A.; Rocha, J.B. Molecular docking studies of disubstituted diaryl diselenides as mammalian delta-aminolevulinic acid dehydratase enzyme inhibitors (2012), J. Toxicol. Environ. Health A, 75, 1012-1022.
Organisms: Homo sapiens
Natural substrates and products: 5-aminolevulinate -> porphobilinogen + H2O
Inhibitors (-): bis(4-chlorophenyl)diselenide; bis(4-methoxyphenyl)diselenide; bis[3-(trifluoromethyl)phenyl]diselenide; diphenyl diselenide
Names used: delta-ALAD; delta-aminolevulinic acid dehydratase

Gupta, P.; Jain, M.; Sarangthem, J.; Gadre, R. Inhibition of 5-aminolevulinic acid dehydratase by mercury in excised greening maize leaf segments (2013), Plant Physiol. Biochem., 62, 63-69.
Organisms: Zea mays
Protein: cultivar GSF-2
Natural substrates and products: 5-aminolevulinate -> porphobilinogen + H2O
Inhibitors (-): 5,5'-dithio(bis-2-nitrobenzoic acid); Hg2+ (the inhibition caused by 0.37 mM Hg2+ is alleviated by addition of 10 mM KNO3. 10 mM NH4Cl and 5 mM sucrose increase the inhibitory effect of Hg2+ on enzyme activity, while 10 mM levulinic acid and 0.0001 mM 5,5'-dithio(bis-2-nitrobenzoic acid) glutamine and glutathione decrease it); levulinic acid (competitive inhibitor, 8% residual activity at 20 mM)
KM: 0.347 mM for 5-aminolevulinate (in the presence of Hg2+, at pH 8.2 and 37°C); 0.532 mM for 5-aminolevulinate (in the absence of Hg2+, at pH 8.2 and 37°C)
Source tissue: leaf
Names used: 5-aminolevulinic acid dehydratase; ALAD

BRENDA reference 746631
Organisms: Escherichia coli, Homo sapiens, Pyrobaculum calidifontis, Pyrobaculum calidifontis JCM 11548
Protein: hemB (P0ACB2) [Escherichia coli]; ALAD (P13716) [Homo sapiens]; Pcal_1709 (A3MWV9) [Pyrobaculum calidifontis, Pyrobaculum calidifontis JCM 11548]
Metals and ions: Zn2+ (requires exogenous thiols and zinc ions for optimal activity. 0.7 zinc ions per mol of subunit) [Pyrobaculum calidifontis]
Activators (+): enzyme requires exogenous thiols and zinc ions for optimal activity [Pyrobaculum calidifontis]
Subunits: x * 37676, mass spectroscopy [Pyrobaculum calidifontis]
pH optimum: 7.5-9 [Pyrobaculum calidifontis]
Thermal stability: 100 °C (half-life 9 h) [Pyrobaculum calidifontis]
Crystal structure: high-resolution structure of the enzyme cocrystallized with a noncovalently bound moiety of the product, porphobilinogen. The pyrrole side-chain amino group is datively bound to the active-site zinc ion and the porphobilinogen carboxylates interact with the enzyme via hydrogen bonds and salt bridges with invariant residues. Comparison of substrate and product complexes from humans, Escherichia coli and the hyperthermophile Pyrobaculum calidifontis [Escherichia coli]; to 3.5 A resolution. Comparison of substrate and product complexes from humans, Escherichia coli and the hyperthermophile Pyrobaculum calidifontis [Pyrobaculum calidifontis]; two monomers per asymmetric unit. In native human ALAD, the A monomer has a ligand resembling the substrate 5-aminolaevulinic acid which is covalently bound by a Schiff base to active-site Lys252 and is held in place by an ordered active-site loop. These features of the active-site structure are disordered or absent in the B subunit. Comparison of substrate and product complexes from humans, Escherichia coli and the hyperthermophile Pyrobaculum calidifontis [Homo sapiens]
Cloning: expression in Escherichia coli [Escherichia coli, Homo sapiens, Pyrobaculum calidifontis]
Names used: ALAD [Homo sapiens]; HemB [Escherichia coli]; Pcal_1709 (locus name) [Pyrobaculum calidifontis]

Jain, M.; Tiwary, S.; Gadre, R. Modulation of delta-aminolevulinic acid dehydratase activity by the sorbitol-induced osmotic stress in maize leaf segments (2018), Biochemistry (Moscow), 83, 32-36 .
Organisms: Zea mays
Activators (+): L-glutamate (presence of glutamate increases the ALAD activity in the in vitro enzymatic preparations obtained from the sorbitolx02treated leaf segments)
Expression: down-regulated (osmotic stress induced with 1 M sorbitol inhibits 5-aminolevulinic acid dehydratase and aminole-vulinic acid (ALA) synthesizing activities in etiolated maize leaf segments. Maximum decrease of the enzyme activity is observed in the leaf segments incubated with sorbitol for 4 to 8 h); up-regulated (when the leaves are exposed to light, the 5-aminolevulinic acid dehydratase activity increases for the first 8 h, followed by a decrease observed at 16 and 24 h in both sorbitol-treated and untreated leaf tissues)
Source tissue: leaf

Espin, S.; Martinez-Lopez, E.; Jimenez, P.; Maria-Mojica, P.; Garcia-Fernandez, A.J. Delta-aminolevulinic acid dehydratase (deltaALAD) activity in four free-living bird species exposed to different levels of lead under natural conditions (2015), Environ. Res., 137, 185-198 .
Organisms: Gyps fulvus, Bubo bubo, Chroicocephalus genei, Ichthyaetus audouinii
Application: environmental protection in free-living bird species, a decrease is observed in ALAD activity in Griffon vultures and Eagle owls exposed to Pb. Negative relationships are found between ALAD ratio or ALAD activity and logarithmic blood Pb levels in Griffon vultures and Eagle owls, and these relationships are stronger in areas with the highest Pb exposure. ALAD activity in Slender-billed gull and Audouin's gull species may be considerably normal, since very low blood Pb concentrations and no correlations are found [Gyps fulvus, Bubo bubo, Chroicocephalus genei, Ichthyaetus audouinii]
Organism: Bubo bubo []; Chroicocephalus genei []; slender-billed gull []; Gyps fulvus []; Ichthyaetus audouinii []; Audouin's gull []

Chai, Q.; Shang, X.; Wu, S.; Zhu, G.; Cheng, C.; Cai, C.; Wang, X.; Guo, W. 5-aminolevulinic acid dehydratase gene dosage affects programmed cell death and immunity (2017), Plant Physiol., 175, 511-528 .
Organisms: Gossypium hirsutum
Function: physiological function (a lesion mimic mutant defective in 5-aminolevulinic acid dehydratase, exhibits necrotic leaf damage and enhanced disease resistance. The mutant exhibits an overaccumulation of the 5-aminolevulinic acid, elevated levels of reactive oxygen species and salicylic acid, along with constitutive expression of pathogenesis-related genes and enhanced resistance to the Verticillium dahliae infection)
Localisation: chloroplast

Zhang, J.; Kang, Z.; Chen, J.; Du, G. Optimization of the heme biosynthesis pathway for the production of 5-aminolevulinic acid in Escherichia coli (2015), Sci. Rep., 5, 8584 .
Organisms: Escherichia coli
Inhibitors (-): protoporphyrinogen IX (feedback inhibition by downstream intermediate)
Application: synthesis (in addition to hemA and hemL, hemB, hemD, hemF, hemG and hemH are also major regulatory targets of the heme biosynthesis pathway. Up-regulation of hemD and hemF benefits ALA accumulation whereas overexpression of hemB, hemG and hemH diminishes ALA accumulation. By combinatorial overexpression of hemA, hemL,hemD and hemF with different copy-number plasmids, the titer of ALA can be improved to 3.25 g/l)
Names used: HemB